Icosl (MGI:MGI:1354701)
GO-CAM causal activity model. Organism: Mus musculus.

Annotated activities:
- Icosl has protein binding; input Icos [PMID 10760791]
Other statements:
- Icosl (located in external side of plasma membrane (part of precursor B cell)) [PMID 10760791]
- Icosl (located in external side of plasma membrane) [PMID 10657606]
- Icosl (located in plasma membrane) [PMID 10657606]